Pathway figure: YCZ-18 Is a New Brassinosteroid Biosynthesis Inhibitor
Paper: YCZ-18 Is a New Brassinosteroid Biosynthesis Inhibitor. Keimei Oh, et al. PLoS One. 2015;10(3):e0120812. PMC4368189, F1

Caption: . Outline of the BR biosynthetic pathway and P450.
